Relations of Homo sapiens L-tyrosine in Recon X, through Pathway Commons
These relations were computed from reaction records, so a cited paper may support only one of the underlying steps.

L-tyrosine is produced from 3-(4-hydroxyphenyl)pyruvate [PMID 1973834]; 5,6,7,8-tetrahydrobiopterin [PMID 3298976, 4074362, 9450897, 10727395]; Apotransferrin [PMID 17466261]; L-glutamate(1-) [PMID 1973834]; L-phenylalanine [PMID 3298976, 4074362, 9450897, 10727395]; Prothrombin [PMID 17466261]; apo-[acyl-carrier protein] [PMID 17466261].
L-tyrosine is used to produce 3-(4-hydroxyphenyl)pyruvate [PMID 1973834]; 3-iodo-L-tyrosine [PMID 2997169, 3153466, 3475693]; 4a-hydroxytetrahydrobiopterin [PMID 9920892, 10727395]; 5,6,7,8-tetrahydrobiopterin [PMID 3298976, 4074362]; Apotransferrin [PMID 911815, 10049700, 10574970, 11389679, 11557028, 11564694 and 4 more]; L-dopa [PMID 5294951, 9920892, 10727395]; L-glutamate(1-) [PMID 1973834]; L-phenylalanine [PMID 3298976, 4074362]; Prothrombin [PMID 911815, 10049700, 10574970, 11389679, 11557028, 11564694 and 4 more]; adenosine 5'-monophosphate [PMID 911815, 1874447, 1998498, 2176490, 2785919, 3170595 and 23 more]; apo-[acyl-carrier protein] [PMID 911815, 10049700, 10574970, 11389679, 11557028, 11564694 and 4 more]; iodide [PMID 2997169, 3153466, 3475693]; thioredoxin dithiol [PMID 1874447, 1998498, 2176490, 2785919, 3170595, 10591208 and 8 more]; tyraminium [PMID 6131938].
L-tyrosine reacts with 2-oxoglutarate(2-) [PMID 1973834]; 5,6,7,8-tetrahydrobiopterin [PMID 9920892, 10727395]; 6,7-dihydrobiopterin [PMID 3298976, 4074362]; L-alanine [PMID 911815, 1874447, 1998498, 2176490, 2785919, 3170595 and 23 more]; L-argininium(1+) [PMID 911815, 8602861, 8661012, 10049700, 10395894, 10574970 and 15 more]; L-asparagine [PMID 911815, 1874447, 1998498, 2176490, 2785919, 3170595 and 23 more]; L-aspartate(1-) [PMID 911815, 1874447, 1998498, 2176490, 2785919, 3170595 and 23 more]; L-cysteine [PMID 911815, 1874447, 1998498, 2176490, 2785919, 3170595 and 23 more]; L-glutamate(1-) [PMID 911815, 1874447, 1998498, 2176490, 2785919, 3170595 and 23 more]; L-glutamine [PMID 911815, 1874447, 1998498, 2176490, 2785919, 3170595 and 23 more]; L-histidine [PMID 911815, 1874447, 1998498, 2176490, 2785919, 3170595 and 23 more]; L-isoleucine [PMID 911815, 1874447, 1998498, 2176490, 2785919, 3170595 and 23 more]; L-leucine [PMID 911815, 1874447, 1998498, 2176490, 2785919, 3170595 and 23 more]; L-lysinium(1+) [PMID 911815, 1874447, 1998498, 2176490, 2785919, 3170595 and 23 more]; L-methionine [PMID 911815, 1874447, 1998498, 2176490, 2785919, 3170595 and 23 more]; L-phenylalanine [PMID 911815, 1874447, 1998498, 2176490, 2785919, 3170595 and 23 more]; L-proline [PMID 911815, 1874447, 1998498, 2176490, 2785919, 3170595 and 23 more]; L-serine [PMID 911815, 1874447, 1998498, 2176490, 2785919, 3170595 and 23 more]; L-threonine [PMID 911815, 1874447, 1998498, 2176490, 2785919, 3170595 and 23 more]; L-tryptophan [PMID 911815, 1874447, 1998498, 2176490, 2785919, 3170595 and 23 more]; L-valine [PMID 911815, 1874447, 1998498, 2176490, 2785919, 3170595 and 23 more]; glycine [PMID 911815, 1874447, 1998498, 2176490, 2785919, 3170595 and 23 more]; iodine atom [PMID 2997169, 3153466, 3475693].